NAD(+) biosynthesis in Legionella pneumophila (strain Lens)

Class: Cofactor biosynthesis

Sub-pathway: deamido-NAD(+) from nicotinate D-ribonucleotide
Step 1 of 1: Probable nicotinate-nucleotide adenylyltransferase, gene nadD (lpl1298), UniProt Q5WX01, EC 2.7.7.18
  nicotinate beta-D-ribonucleotide + ATP + H(+) = deamido-NAD(+) + diphosphate [RHEA:22860]
  Evidence for the pathway: by sequence model

Sub-pathway: quinolinate from L-kynurenine
Step 1 of 3: Kynurenine 3-monooxygenase, gene kmo (lpl0923), UniProt Q5WY16, EC 1.14.13.9
  L-kynurenine + NADPH + O2 + H(+) = 3-hydroxy-L-kynurenine + NADP(+) + H2O [RHEA:20545]
  Cofactors: FAD
  Evidence for the pathway: by sequence model
